Organism: Homo sapiens
Category: Metabolite Pathway / Metabolic

Summary:
This pathway describes the synthesis and breakdown of several small amino acids, including glycine, serine, and cysteine. All of these compounds share common intermediates and almost all can be biosynthesized from one another. Serine and glycine are not essential amino acids and can be synthesized from several routes. On the other hand, cysteine is a conditionally essential amino acid, meaning that it can be endogenously synthesized but insufficient quantities may be produced due to certain diseases or conditions. Serine is central to the synthesis and breakdown of the other two amino acids. Serine can be synthesized via glycerate, which can be converted into glycerate 3-phosphate (via glycerate kinase), which in turn is converted into phosphohydroxypyruvate by phosphoglycerate dehydrogenase and then phosphoserine (via phosphoserine transaminase) and finally to serine (via phosphoserine phosphatase). The serine synthesized via this route can be used to create cysteine and glycine through the homocysteine cycle. In the homocysteine cycle, cystathionine beta-synthase catalyzes the condensation of homocysteine and serine to give cystathionine. Cystathionine beta-lyase then converts this double amino acid to cysteine, ammonia, and alpha-ketoglutarate. Glycine is biosynthesized in the body from the amino acid serine. In most organisms, the enzyme serine hydroxymethyltransferase (SHMT) catalyzes this transformation using tetrahydrofolate (THF), leading to methylene THF and glycine. Glycine can be degraded via three pathways. The predominant pathway in animals involves the glycine cleavage system, also known as the glycine decarboxylase complex or GDC. This system is usually triggered in response to high concentrations of glycine. The system is sometimes referred to as glycine synthase when it runs in the reverse direction to produce glycine. The glycine cleavage system consists of four weakly interacting proteins: T, P, L and H-proteins. The glycine cleavage system leads to the degradation of glycine into ammonia and CO2. In the second pathway, glycine is degraded in two steps. The first step in this degradation pathway is the reverse of glycine biosynthesis from serine with serine hydroxymethyltransferase (SHMT). The serine generated via glycine is then converted into pyruvate by the enzyme known as serine dehydratase. In the third route to glycine degradation, glycine is converted into glyoxylate by D-amino acid oxidase. Glyoxylate is then oxidized by hepatic lactate dehydrogenase into oxalate in an NAD+-dependent reaction.

Steps:
1. Betaine + Homocysteine => Dimethylglycine + L-Methionine; in Cytosol
2. Water + Dimethylglycine => Sarcosine + Formaldehyde; catalysed by Dimethylglycine dehydrogenase, mitochondrial (DMGDH); EC 1.5.8.4; in Mitochondrion
3. Water + Sarcosine => Glycine + Formaldehyde; catalysed by Sarcosine dehydrogenase, mitochondrial (SARDH); EC 1.5.8.3; in Mitochondrial Matrix
4. Acetyl-CoA + Glycine => Coenzyme A + L-2-Amino-3-oxobutanoic acid; catalysed by 2-amino-3-ketobutyrate coenzyme A ligase, mitochondrial (GCAT); EC 2.3.1.29; in Mitochondrial Matrix
5. L-2-Amino-3-oxobutanoic acid => Carbon dioxide + Aminoacetone; in Mitochondrial Inner Membrane
6. Oxygen + Water + Aminoacetone => Ammonia + Hydrogen peroxide + Pyruvaldehyde; catalysed by Amine oxidase [flavin-containing] A (MAOA); EC 1.4.3.4; in Mitochondrial Outer Membrane
7. NAD + Pyruvaldehyde => Water + Pyruvic acid + NADH; catalysed by Aldehyde dehydrogenase, mitochondrial (ALDH2); EC 1.2.1.3; in Mitochondrial Matrix
8. Glycine + Pyruvic acid <=> L-Alanine + Glyoxylic acid; catalysed by Serine--pyruvate aminotransferase (AGXT); in Mitochondrion
9. Succinyl-CoA + Glycine => Coenzyme A + 5-Aminolevulinic acid; catalysed by 5-aminolevulinate synthase, nonspecific, mitochondrial (ALAS1); EC 2.3.1.37; in Mitochondrion
10. Glycine + L-Arginine <=> Orotidylic acid + Guanidoacetic acid; catalysed by Glycine amidinotransferase, mitochondrial (GATM); EC 2.1.4.1; in Mitochondrion
11. S-Adenosylhomocysteine + Guanidoacetic acid => Creatine + S-Adenosylmethionine; catalysed by Guanidinoacetate N-methyltransferase (GAMT); EC 2.1.1.2; in Cytosol
12. Glycine + Glycyl-tRNA + Adenosine triphosphate => Adenosine monophosphate + Glycyl-tRNA(Gly) + Pyrophosphate; catalysed by Glycine--tRNA ligase (GARS1); EC 6.1.1.14; in Cytoplasm
13. S-Adenosylhomocysteine + Sarcosine <=> Glycine + S-Adenosylmethionine; catalysed by Glycine N-methyltransferase (GNMT); EC 2.1.1.20; in Cytosol
14. Adenosine triphosphate + Glyceric acid <=> Adenosine diphosphate + 3-Phosphoglyceric acid; catalysed by Glycerate kinase (GLYCTK); EC 2.7.1.31; in Cytosol
15. NAD + 3-Phosphoglyceric acid <=> NADH + Phosphohydroxypyruvic acid; catalysed by D-3-phosphoglycerate dehydrogenase (PHGDH); EC 1.1.1.95; in Cytosol
16. Phosphohydroxypyruvic acid + L-Glutamic acid <=> Oxoglutaric acid + Phosphoserine; catalysed by Phosphoserine aminotransferase (PSAT1); EC 2.6.1.52; in Cytosol
17. Phosphoserine + Water => Phosphate + L-Serine; catalysed by Phosphoserine phosphatase (PSPH); EC 3.1.3.3; in Cytosol
18. L-Serine + Homocysteine => Water + L-Cystathionine; in Cytosol
19. L-Cystathionine + Water => L-Cysteine + Ammonia + 2-Ketobutyric acid; catalysed by Cystathionine gamma-lyase (CTH); EC 4.4.1.1; in Cytosol
20. L-Serine + Pyruvic acid <=> Hydroxypyruvic acid + L-Alanine; catalysed by Serine--pyruvate aminotransferase (AGXT); in Mitochondrion
21. L-Serine => D-Serine; catalysed by Serine racemase (SRR); in Cytosol
22. Adenosine triphosphate + L-Serine + L-Seryl-tRNA => Adenosine monophosphate + L-Seryl-tRNA(Ser) + Pyrophosphate; catalysed by Serine--tRNA ligase, cytoplasmic (SARS1); EC 6.1.1.11; in Cytoplasm
23. L-Serine <=> Ammonia + Pyruvic acid; catalysed by L-serine dehydratase/L-threonine deaminase (SDS); in Cytosol
24. Tetrahydrofolic acid + L-Serine <=> Glycine + 5,10-Methylene-THF + Water; catalysed by Serine hydroxymethyltransferase, cytosolic (SHMT1); EC 2.1.2.1; in Cytosol
25. 5,10-Methylene-THF + Glycine + Water <=> L-Serine + Tetrahydrofolic acid; catalysed by Serine hydroxymethyltransferase, mitochondrial (SHMT2); EC 2.1.2.1; in Mitochondrial Matrix
26. 8-[(Aminomethyl)sulfanyl]-6-sulfanyloctanoic acid + Tetrahydrofolic acid => Ammonia + Dihydrolipoate + 5,10-Methylene-THF; catalysed by Aminomethyltransferase, mitochondrial (AMT); EC 2.1.2.10; in Mitochondrion
27. NAD + Dihydrolipoate => (R)-lipoic acid + NADH; catalysed by Dihydrolipoyl dehydrogenase, mitochondrial (DLD); EC 1.8.1.4; in Mitochondrion
28. (R)-lipoic acid + Glycine => Carbon dioxide + 8-[(Aminomethyl)sulfanyl]-6-sulfanyloctanoic acid; catalysed by Glycine dehydrogenase [decarboxylating], mitochondrial (GLDC); EC 1.4.4.2; in Mitochondrion

Linked pathways:
Gluconeogenesis (SMP0000128) via 3-Phosphoglyceric acid; Sphingolipid Metabolism (SMP0000034) via L-Serine; Glycolysis (SMP0000040) via 3-Phosphoglyceric acid; Pyruvate Metabolism (SMP0000060) via Pyruvic acid; Cysteine Metabolism (SMP0000013) via L-Cysteine

Proteins:
Glycine N-methyltransferase (GNMT, Q14749); Amine oxidase [flavin-containing] A (MAOA, P21397); Serine racemase (SRR, Q9GZT4); Phosphoserine aminotransferase (PSAT1, Q9Y617); Glycine dehydrogenase [decarboxylating], mitochondrial (GLDC, P23378); Glycerate kinase (GLYCTK, Q8IVS8); Cystathionine gamma-lyase (CTH, P32929); Glycine--tRNA ligase (GARS1, P41250); Phosphoserine phosphatase (PSPH, P78330); Serine--tRNA ligase, cytoplasmic (SARS1, P49591); 2-amino-3-ketobutyrate coenzyme A ligase, mitochondrial (GCAT, O75600); Dihydrolipoyl dehydrogenase, mitochondrial (DLD, P09622); Dimethylglycine dehydrogenase, mitochondrial (DMGDH, Q9UI17); Aldehyde dehydrogenase, mitochondrial (ALDH2, P05091); 5-aminolevulinate synthase, nonspecific, mitochondrial (ALAS1, P13196); Glycine amidinotransferase, mitochondrial (GATM, P50440); D-3-phosphoglycerate dehydrogenase (PHGDH, O43175); L-serine dehydratase/L-threonine deaminase (SDS, P20132); Guanidinoacetate N-methyltransferase (GAMT, Q14353); Aminomethyltransferase, mitochondrial (AMT, P48728); Serine hydroxymethyltransferase, cytosolic (SHMT1, P34896); Sarcosine dehydrogenase, mitochondrial (SARDH, Q9UL12); Serine hydroxymethyltransferase, mitochondrial (SHMT2, P34897); Serine--pyruvate aminotransferase (AGXT, P21549)

Metabolites:
(R)-lipoic acid; 2-Ketobutyric acid; 3-Phosphoglyceric acid; 5,10-Methylene-THF; 5-Aminolevulinic acid; 8-[(Aminomethyl)sulfanyl]-6-sulfanyloctanoic acid; Acetyl-CoA; Adenosine diphosphate; Adenosine monophosphate; Adenosine triphosphate; Aminoacetone; Ammonia; Carbon dioxide; Coenzyme A; Creatine; D-Serine; Dihydrolipoate; Dimethylglycine; Formaldehyde; Glyceric acid; Glycine; Glyoxylic acid; Guanidoacetic acid; Homocysteine; Hydrogen peroxide; Hydroxypyruvic acid; L-2-Amino-3-oxobutanoic acid; L-Alanine; L-Arginine; L-Cystathionine; L-Cysteine; L-Glutamic acid; L-Methionine; L-Serine; NAD; NADH; Orotidylic acid; Oxoglutaric acid; Oxygen; Phosphate; Phosphohydroxypyruvic acid; Phosphoserine; Pyrophosphate; Pyruvaldehyde; Pyruvic acid; S-Adenosylhomocysteine; S-Adenosylmethionine; Sarcosine; Succinyl-CoA; Tetrahydrofolic acid; Water; Betaine

References:
PMID 3418353, PMID 3387449, PMID 1886775, PMID 8561277, PMID 3582651, PMID 3562250, PMID 10712613, PMID 14702039

Pathway: Glycine and Serine Metabolism (SMP0000004, PW000157)